Curated chemical-gene interactions, Comparative Toxicogenomics Database
Organism: Carassius auratus

The compound results in increased expression of mRNA:
- FSHR, LHR (PMID 20864192)
- CART1 (PMID 19344674)

The compound affects the expression of mRNA:
- CRF, NPY (PMID 19344674)

The compound results in decreased expression of mRNA:
- CRH, NPY (PMID 20692053)

The compound results in increased activity of protein:
- GCK (PMID 20692053)

Interactions in context:
- the compound promotes the reaction [Dinoprostone results in increased expression of AVP mRNA] (PMID 20864192)
- the compound inhibits the reaction [17,20-dihydroxy-4-pregnen-3-one results in increased expression of FSHB mRNA] (PMID 20864192)
- Dinoprostone inhibits the reaction [the compound results in increased expression of FSHR mRNA] (PMID 20864192)
- 17,20-dihydroxy-4-pregnen-3-one promotes the reaction [the compound results in increased expression of LHR mRNA] (PMID 20864192)
- Dinoprostone promotes the reaction [the compound results in increased expression of LHR mRNA] (PMID 20864192)
- the compound inhibits the reaction [Dinoprostone results in increased expression of NEU1 mRNA] (PMID 20864192)

Compound: Fluoxetine (MeSH D005473)
